iECO103_1326: Lysine Metabolism
Organism: Escherichia coli O103:H2 str. 12009
3 reactions and 3 genes.

1. Piperideine dehydrogenase (PPRDNDH), EC 1.5.1
   2 H2O + NAD+ + Piperideine => 5-Aminopentanoate + H+ + NADH  (cytosol)
   Genes: garR

2. Glutarate-semialdehyde:NAD+ oxidoreductase (OXPTNDH), EC 1.2.1.20
   H2O + NAD+ + 5-Oxopentanoate <=> Glutarate + 2 H+ + NADH  (cytosol)
   Genes: gabD

3. Glutaryl-CoA synthetase (GLCOAS), EC 6.2.1.6
   ATP + CoA + Glutarate => ADP + Glutaryl-CoA mitochondria + Phosphate  (cytosol)
   Genes: sucD

Genes: garR, gabD, sucD